MNXR129507: reaction in the MetaNetX namespace

Reaction: NADH + 2,4-Didehydro-3-deoxy-D-arabinonate = 2-dehydro-3-deoxy-D-arabinonate + NAD(+)
Not balanced or not checked.
Compounds:
- NADH (MNXM10; chebi:57945), C21H27N7O14P2, charge -2, SMILES NC(=O)C1=CN([C@@H]2O[C@H](COP(=O)([O-])OP(=O)([O-])OC[C@H]3O[C@@H](N4C=NC5=C4N=CN=C5N)[C@H](O)[C@@H]3O)[C@@H](O)[C@H]2O)C=CC1
- 2,4-Didehydro-3-deoxy-D-arabinonate (MNXM165609; sabiorkM:25035)
- 2-dehydro-3-deoxy-D-arabinonate (MNXM727325; chebi:16699), C5H7O5, charge -1, SMILES O=C([O-])C(=O)C[C@H](O)CO
- NAD(+) (MNXM8; chebi:57540), C21H26N7O14P2, charge -1, SMILES NC(=O)C1=CC=C[N+]([C@@H]2O[C@H](COP(=O)([O-])OP(=O)([O-])OC[C@H]3O[C@@H](N4C=NC5=C4N=CN=C5N)[C@H](O)[C@@H]3O)[C@@H](O)[C@H]2O)=C1
EC numbers: 1.1.1

The same reaction in each source database:
- SABIO-RK 10199: NAD+ + 2-Dehydro-3-deoxy-D-arabinonate = NADH + H+ + 2,4-Didehydro-3-deoxy-D-arabinonate
